Automatic matches of the figure's words to Homo sapiens gene names (unchecked): MTOR, AXL, CTLA4, APC

Caption: Mechanism of action of experimental and Food and Drug Administration-approved drugs. In this figure, only the major molecules in each pathway are depicted. Created with BioRender.com. Abbreviations: FGF—fibroblast growth factor; FGFR—FGF receptor; PDGF—platelet-derived growth factor receptor; PDGFR—PDGF receptor; VEGF—vascular endothelial growth factor; VEGFR—VEGF receptor; MET—hepatocyte growth factor receptor; RTK—receptor tyrosine kinase; PI3K—phosphoinositide 3-kinase; AKT—protein kinase B; mTOR—mechanistic target of rapamycin complex; APC—antigen-presenting cell; PD-1—programmed cell death protein; PD-L1—PD-1 ligand 1; PD-L2—PD-1 ligand 2; HIF—hypoxia-inducible factor; HRE—hypoxia response element; pVHL—von Hippel–Lindau protein.
Paper: Front-Line Therapy for Metastatic Renal Cell Carcinoma: A Perspective on the Current Algorithm and Future Directions. Ameish Govindarajan, et al. Cancers (Basel). 2022 May;14(9):2049. PMC9106028, F1
Pathway figure: Front-Line Therapy for Metastatic Renal Cell Carcinoma: A Perspective on the Current Algorithm and Future Directions
